Pathway figure: T Cell Extracellular Traps: Tipping the Balance Between Skin Health and Disease
Paper: T Cell Extracellular Traps: Tipping the Balance Between Skin Health and Disease. Kelsey Ouyang, et al. Front Immunol. 2022;13:900634. PMC9250990, F1
Text mining of the figure suggests these Homo sapiens genes: IFNG, TLR9, TLR2, PDC, APC, IRF3, CGAS, TLR7

Caption: Inflammatory and antimicrobial pathways in acne vulgaris. Multiple interconnected innate and adaptive immune pathways contribute to skin inflammation associated with acne. C. acnes is the pre-dominant organism in the sebaceous region of the skin. Dysbiosis of the skin microbiome, C. acnes colonization or a disrupted homeostasis can upregulate the production of pro-inflammatory cytokines by skin-resident APCs such as dendritic cells, including high levels of IL-1β, IL-6, IL-8, IL-12p70, and TGFβ. Cytokines such as IL-6 and TGFβ induce naive T cells to differentiate into effector TH17 cells, whereas IL-12 drives a TH1 differentiation program. C. acnes strains within the pilosebaceous unit can also influence CD4+ T cell differentiation; C. acnes strains-associated with healthy skin promote the differentiation of naïve T cells into IL-10-producing AMTH17 cells whereas acne-associated strains promote the development of a non-antimicrobial TH17 subpopulation (n-AMTH17). IL-8, IL-17, IL-26, LL-37 and TET production by immune cells within acne lesion promote neutrophil recruitment and increased antimicrobial activity. Expression of defensins can also drive antibacterial action. On the other hand, NET/TET release and formation of LL-37/RNA and/or IL-26/DNA complexes can activate both myeloid and plasmacytoid DCs leading to the production of proinflammatory cytokines that further promote inflammation (). mtDNA can also activate the cGAS-STING pathway and production of type I IFNs (, ). C. acnes can also activate TLR2 receptor expression on macrophages and subsequent secretion of IL-1β and IL-18 secretion in an inflammasome-mediated fashion. IFN-γ release by TH1 cells further drives the inflammatory responses within acne lesions. In addition, proinflammatory conditions exist when IFN-γ-producing TH1 cells are exposed to TNF-α and IL-12. APC, Antigen presenting cell; TGFβ, Transforming growth factor- Beta; pDC, plasmacytoid dendritic cell; IFN-γ, Interferon gamma; TLR, Toll-like receptor; mDC, myeloid dendritic cell; cGAS-STING, cyclic GMP-AMP synthase (cGAS)-stimulator of interferon genes (STING) pathway. Created with Biorender.com.
